Cytosine
Rattus norvegicus, Comparative Toxicogenomics Database, MeSH D003596

Effects on cell and tissue processes:
- [colistinmethanesulfonic acid affects cytosine metabolic process] which results in decreased abundance of Cytosine, in Kidney (PMID 35189178)
- [colistinmethanesulfonic acid affects cytosine metabolic process] which results in decreased abundance of Cytosine, in Liver (PMID 35189178)
- [daidzein affects cytosine metabolic process] which results in decreased abundance of Cytosine, in Plasma (PMID 39954026)
- [Indomethacin affects cytosine metabolic process] which results in decreased abundance of Cytosine, in Serum (PMID 36868495)
- [paclobutrazol affects cytosine metabolic process] which results in increased abundance of Cytosine, in Urine (PMID 35298131)
- [[Polychlorinated Biphenyls results in increased abundance of [Polychlorinated Biphenyls co-treated with Chlorodiphenyl (54% Chlorine)]] which affects cytosine metabolic process] which results in decreased abundance of Cytosine, in Plasma (PMID 34994547)
- [[Selenium deficiency co-treated with T-2 Toxin] affects cytosine metabolic process] which results in decreased abundance of Cytosine, in Heart (PMID 38796086)
- [acetosulfame affects nucleobase metabolic process] which results in decreased abundance of Cytosine, in Feces (PMID 35588986)
- [methylmercuric chloride affects pyrimidine nucleotide metabolic process] which results in increased abundance of Cytosine, in Feces (PMID 31918252)
